SynGO synapse annotation of Slc6a8
Organism: Rattus norvegicus
Type: Gene Ontology causal activity model
Rationale: The creatine transporter transports creatine in a sodium-dependent manner (Fig.5). Rat hippocampal neurons in culture are incubated with radiolabelled creatine for 15 min with or without sodium (Fig. 5a) indicating the requirements for sodium for the creatine transport into cells. The uptake of radiolabelled creatine is inhibited by creatine and creatine transporter competitive inhibitors (GPA, GBA, cycloCr, and GA, Fig. 5b). Samples of solubilized cells were taken for liquid scintillation counting protein determination.. Experimental description: Briefly, E18 embryos from time-mated Wistar rats were removed from the uterus...

Annotated activities:
1. activity of Slc6a8 [cell-based assay, pharmacological assay, radioisotope assay, transport assay: PMID 20731764]
   part of: protein catabolic process (occurs in synapse (part of hippocampal formation)) [PMID 20731764]
2. activity of Slc6a8 [cell-based assay, pharmacological assay, radioisotope assay, transport assay: PMID 20731764]
   part of: protein catabolic process (occurs in synapse) [PMID 20731764]

Gene products: Slc6a8